PDCL3: pathway-derived functional interactions
Reactome functional interaction network. Organism: Homo sapiens.

PDCL3 is acted on by [expression control] SRF.